L-Selenocysteinyl-tRNA(Ser) (cpd12668) in ModelSEED biochemistry

formula C18H30NO17P2R3Se, charge 0, mass 676.0

Formed in:
- Protein <=> L-Selenocysteinyl-tRNA(Ser) (rxn05789)
- 2 H+ + Selenophosphate + L-Seryl-tRNA(Ser) <=> Phosphate + L-Selenocysteinyl-tRNA(Ser) (rxn06765, EC 2.9.1.1)